Disease: Enterococcal infection
KEGG disease H01444
Category: Bacterial infectious disease

Enterococci are Gram-positive, catalase-negative, non-spore-forming, facultative anaerobic bacteria, which usually inhabit the alimentary tract of humans in addition to being isolated from environmental and animal sources. The species of the greatest clinical importance are Enterococcus faecalis and Enterococcus faecium. Enterococcal infections include urinary tract infections, hepatobiliary sepsis, endocarditis, surgical wound infection, bacteraemia and neonatal sepsis.

[Pathogens]
Enterococcus faecalis
Enterococcus faecium
Enterococcus avium

[Classification]
Genome-based classification of infectious diseases > Bacterial infections > Infections caused by Gram-positive bacteria

[References]
Yuen GJ and Ausubel FM. Enterococcus infection biology: lessons from invertebrate host models. J Microbiol 52:200-10 (2014) doi:10.1007/s12275-014-4011-6
Fisher K and Phillips C. The ecology, epidemiology and virulence of Enterococcus. Microbiology 155:1749-57 (2009) doi:10.1099/mic.0.026385-0
